MNXR168158: adrenodoxin-NADP(+) reductase

Reaction: 2 reduced [adrenodoxin] (MNXM1091352) + NADP(+) (MNXM5) = 2 oxidized [adrenodoxin] (MNXM1091353) + NADPH (MNXM738702)
Not balanced or not checked.
Compounds:
- reduced [adrenodoxin] (MNXM1091352; rheaG:9998)
- NADP(+) (MNXM5; chebi:58349), C21H25N7O17P3, charge -3, SMILES NC(=O)C1=CC=C[N+]([C@@H]2O[C@H](COP(=O)([O-])OP(=O)([O-])OC[C@H]3O[C@@H](N4C=NC5=C4N=CN=C5N)[C@H](OP(=O)([O-])[O-])[C@@H]3O)[C@@H](O)[C@H]2O)=C1
- oxidized [adrenodoxin] (MNXM1091353; rheaG:9999)
- NADPH (MNXM738702; chebi:57783), C21H26N7O17P3, charge -4, SMILES NC(=O)C1=CN([C@@H]2O[C@H](COP(=O)([O-])OP(=O)([O-])OC[C@H]3O[C@@H](N4C=NC5=C4N=CN=C5N)[C@H](OP(=O)([O-])[O-])[C@@H]3O)[C@@H](O)[C@H]2O)C=CC1
EC numbers: 1.18.1.6 (adrenodoxin-NADP(+) reductase)

The same reaction in each source database:
- Rhea 42312: 2 reduced [adrenodoxin] + NADP(+) + H(+) = 2 oxidized [adrenodoxin] + NADPH
